BioModels BIOMD0000000603: PetelenzKuehn_osmoadaptation_WT

Organism: Saccharomyces cerevisiae
Publication: PMID 23762021
Annotated as: GO:0006973, GO:0061621, GO:0071470, GO:0006970

Compartments: intra (size 0.00025) GO:0005737, GO:0044424; extra (size 0.5) GO:0005576

Species
- glycerol_i [intra]: initial 0.0808486; CHEBI:17754; GO:0005622. Annotation conducted by the authors Annotation by ChEBI and GO is correct
- cin [intra]: initial 0.532153; CHEBI:25728; GO:0005622. Annotation conducted by the authors Annotation by ChEBI and GO is correct
- glucose_i [intra]: initial 1.95714; CHEBI:17234; GO:0005622. Annotation conducted by the authors Annotation by ChEBI and GO is correct
- G6P [intra]: initial 1.35683; CHEBI:17665; GO:0005622. Annotation conducted by the authors Annotation by ChEBI and GO is correct
- trehalose [intra]: initial 0.00451196; CHEBI:27082; GO:0005622. Annotation conducted by the authors Annotation by ChEBI and GO is correct However, the name is misleading, since all the other molecular species in the intracellular region are designated as _i but for this one it is missing.
- F16DP [intra]: initial 0.180025; CHEBI:16905; GO:0005622. Annotation conducted by the authors Annotation by ChEBI and GO is correct
- F26DP [intra]: initial 0.000112102; PubChem 105021; GO:0005622. Annotation conducted by the authors Annotation by PubChem-compound and GO is correct
- trioseP [intra]: initial 0.080898; PubChem 4643300; PubChem 729; GO:0005622. Annotation conducted by the authors Annotation by PubChem-compound and GO is correct
- Gpd1 [intra]: initial 0.0485149; UniProt Q00055 GPD1; GO:0005622. Annotation conducted by the authors Annotation by UniProt and GO is correct
- pyruvate [intra]: initial 0.00684287; CHEBI:15361; GO:0005622. Annotation conducted by the authors Annotation by ChEBI and GO is correct
- acetate_i [intra]: initial 1.26621; CHEBI:30089; GO:0005622. Annotation conducted by the authors Annotation by ChEBI and GO is correct
- ethanol_i [intra]: initial 14.4274; CHEBI:16236; GO:0005622. Annotation conducted by the authors Annotation by ChEBI and GO is correct
- Hog1 [intra]: initial 0.417491; UniProt P32485 HOG1. Annotation conducted by the authors Annotation by UniProt is correct
- Hog1PP [intra]: initial 0.0238279; UniProt P32485 HOG1. Annotation conducted by the authors Annotation by UniProt is correct
- Pfk2627a [intra]: initial 0.00449416; SGD S000005496; SGD S000001369. Annotation conducted by the authors Annotation by SGD is correct The S000005496 is for Pfk27 locus information The S000001369 is for Pfk26 locus information
- Pfk2627i [intra]: initial 0.0271251; SGD S000005496; SGD S000001369. Annotation conducted by the authors Annotation by SGD is correct The S000005496 is for Pfk27 locus information The S000001369 is for Pfk26 locus information
- AOG [intra]: initial 0.00194995; GO:0045941. Activator of Glycerol production - unknown factors regulating glycerol production
- gpd1mRNA [intra]: initial 0.00145916; SGD S000002180. Annotation conducted by the authors Annotation by SGD is correct
- stl1mRNA [intra]: initial 0.00594778; SGD S000002944. Annotation conducted by the authors Annotation by SGD is correct
- Stl1 [intra]: initial 0.000111054; UniProt P39932 STL1. Annotation conducted by the authors Annotation by UniProt is correct
- AOGi [intra]: initial 0.0217029; GO:0045941. Activator of Glycerol production - unknown factors regulating glycerol production
- Fps1r [intra]: initial 0.265226; UniProt P23900 FPS1. Annotation conducted by the authors Annotatin by UniProt is correct
- biomass [intra]: initial 2.17366. No annotation because measurement
- cellvol [intra]: initial 0.00024. No annotation because measurement
- glycerol_e [extra]: initial 0.00261406; CHEBI:17754; GO:0005576. Annotation conducted by the authors Annotation by ChEBI and GO is correct
- glucose_e [extra]: initial 0.104697; CHEBI:17234; GO:0005576. Annotation conducted by the authors Annotation by ChEBI and GO is correct
- acetate_e [extra]: initial 0.00246285; CHEBI:30089; GO:0005576. Annotation conducted by the authors Annotation by ChEBI and GO is correct
- ethanol_e [extra]: initial 0.0277349; CHEBI:16236; GO:0005576. Annotation conducted by the authors Annotation by ChEBI and GO is correct
- trehalose_e [extra]: initial 0.000153921; CHEBI:27082; GO:0005576. Annotation conducted by the authors Annotation by ChEBI and GO is correct

Reactions
1. v1: glucose_e [extra] => glucose_i [intra]
   rate = Henri_Michaelis_Menten__irreversible__1(glucose_e, kv1_1, kv1_2)
   GO:0046323
   Annotation conducted by the authors Annotation by GO is correct
2. v10: trehalose [intra] <=> trehalose_e [extra]
   rate = function_4_v10_1(CellSurface, kv10_1, kv10_2, trehalose, trehalose_e)
   GO:0015771
   Annotation conducted by the authors Annotation by GO is correct
3. v10Batch: (nothing) => trehalose_e [extra]
   rate = extra * function_4_v10Batch_1(cellnum, initcellnum, v10speed)
   GO:0051049
   Annotation conducted by the authors Annotation by GO is correct
4. v11: acetate_i [intra] <=> acetate_e [extra]
   rate = function_4_v11_1(CellSurface, acetate_e, acetate_i, kv11_1, kv11_2)
   GO:0006846
   Annotation conducted by the authors Annotation by GO is correct
5. v11Batch: (nothing) => acetate_e [extra]
   rate = extra * function_4_v11Batch_1(cellnum, initcellnum, v11speed)
   GO:0051049
   Annotation conducted by the authors Annotation by GO is correct
6. v12: ethanol_i [intra] <=> ethanol_e [extra]
   rate = function_4_v12_1(CellSurface, ethanol_e, ethanol_i, kv12_1, kv12_2)
   GO:0005215
   Annotation conducted by the authors Annotation by GO is correct
7. v12Batch: (nothing) => ethanol_e [extra]
   rate = extra * function_4_v12Batch_1(cellnum, initcellnum, v12speed)
   GO:0051049
   Annotation conducted by the authors Annotation by GO is correct
8. v13a: glycerol_i [intra] <=> glycerol_e [extra]
   modifier: Fps1r [intra]
   rate = function_4_v13a_1(CellSurface, Fps1r, glycerol_e, glycerol_i, kDiff, kv13a_1)
   with kDiff = 1
   GO:0015793
   Annotation conducted by the authors Annotation by GO is correct
9. v13aBatch: (nothing) => glycerol_e [extra]
   rate = extra * function_4_v13aBatch_1(cellnum, initcellnum, v13aspeed)
   GO:0051049
   Annotation conducted by the authors Annotation by GO is correct
10. v13b: glycerol_e [extra] => glycerol_i [intra]
   modifier: Stl1 [intra] (raises the rate)
   rate = function_4_v13b_1(Stl1, glycerol_e, kv13b_1, kv13b_2)
   GO:0015793
   Annotation conducted by the authors Annotation by GO is correct
11. v13bBatch: glycerol_e [extra] => (nothing)
   rate = extra * function_4_v13bBatch_1(cellnum, initcellnum, v13bspeed)
   GO:0051049
   Annotation conducted by the authors Annotation by GO is correct
12. v14: G6P [intra] => biomass [intra]
   modifier: cellvol [intra]
   rate = intra * function_4_v14_1(G6P, OsmoE, cellvol, kv14_1, kv14_2, kv14_3, kv14_4, kv14_5)
   GO:0016049
   Annotation conducted by the authors Annotation by GO is correct
13. v15f: G6P [intra] => F26DP [intra]
   modifier: Pfk2627a [intra] (raises the rate)
   rate = intra * function_4_v15f_1(G6P, Pfk2627a, kv15f_1, kv15f_2)
   GO:0003873
   Annotation conducted by the authors Annotation by GO is correct
14. v15r: F26DP [intra] => G6P [intra]
   rate = intra * Henri_Michaelis_Menten__irreversible__2(F26DP, kv15r_1, kv15r_2)
   GO:0004331
   Annotation conducted by the authors Annotation by GO is correct
15. v16f: Hog1 [intra] => Hog1PP [intra]
   rate = intra * function_4_v16f_1(Hog1, OsmoE, Vm, kv16f_1, kv16f_2, kv16f_3)
   GO:0016310
   Annotation conducted by the authors Annotation by GO is correct
16. v16r: Hog1PP [intra] => Hog1 [intra]
   rate = intra * kv16r_1 * Hog1PP
   GO:0016311
   Annotation conducted by the authors Annotation by GO is correct
17. v17f: (nothing) => gpd1mRNA [intra]
   modifiers: Hog1PP [intra] (raises the rate), AOG [intra] (raises the rate)
   rate = intra * function_4_v17f_1(AOG, Hog1PP, kv17f_1, kv17f_2, kv17f_3, kv17f_4, kv17f_6, kx1, kx2)
   GO:0006350
   Annotation conducted by the authors Annotation by GO is correct
18. v17r: gpd1mRNA [intra] => (nothing)
   rate = intra * kv17r_1 * gpd1mRNA
   GO:0006402
   Annotation conducted by the authors Annotation by GO is correct
19. v18f: (nothing) => Gpd1 [intra]
   modifier: gpd1mRNA [intra] (raises the rate)
   rate = intra * function_4_v18f_1(gpd1mRNA, kv18f_1)
   GO:0006412
   Annotation conducted by the authors Annotation by GO is correct
20. v18r: Gpd1 [intra] => (nothing)
   rate = intra * kv18r_1 * Gpd1
   GO:0030163
   Annotation conducted by the authors Annotation by GO is correct
21. v19f: Pfk2627i [intra] => Pfk2627a [intra]
   modifier: Hog1PP [intra] (raises the rate)
   rate = intra * function_4_v19f_1(Hog1PP, Pfk2627i, kv19f_1)
   GO:0043085
   Annotation conducted by the authors Annotation by GO is correct
22. v19r: Pfk2627a [intra] => Pfk2627i [intra]
   rate = intra * kv19r_1 * Pfk2627a
   GO:0043086
   Annotation conducted by the authors Annotation by GO is correct
23. v1Batch: glucose_e [extra] => (nothing)
   rate = extra * function_4_v1Batch_1(cellnum, initcellnum, v1speed)
   GO:0051049
   Annotation conducted by the authors Annotation by GO is correct
24. v2: glucose_i [intra] => G6P [intra]
   rate = intra * Henri_Michaelis_Menten__irreversible__3(glucose_i, kv2_1, kv2_2)
   GO:0004340
   Annotation conducted by the authors Annotation by GO is correct
25. v20f: (nothing) => stl1mRNA [intra]
   modifier: Hog1PP [intra] (raises the rate)
   rate = intra * function_4_v20f_1(Hog1PP, kv20f_1, kv20f_2, kv20f_3, kv20f_x)
   GO:0006350
   Annotation conducted by the authors Annotation by GO is correct
26. v20r: stl1mRNA [intra] => (nothing)
   rate = intra * kv20r_1 * stl1mRNA
   GO:0006402
   Annotation conducted by the authors Annotation by GO is correct
27. v21f: (nothing) => Stl1 [intra]
   modifier: stl1mRNA [intra] (raises the rate)
   rate = intra * function_4_v21f_1(kv21f_1, stl1mRNA)
   GO:0006412
   Annotation conducted by the authors Annotation by GO is correct
28. v21r: Stl1 [intra] => (nothing)
   rate = intra * kv21r_1 * Stl1
   GO:0030163
   Annotation conducted by the authors Annotation by GO is correct
29. v22: (nothing) => Fps1r [intra]
   modifier: Hog1PP [intra]
   rate = intra * function_4_v22(Fps1r, Hog1PP, Turgor, kv22_1, kv22_2, kv22_3)
   GO:0051049
   Annotation conducted by the authors Annotation by GO is correct
30. v23f: AOGi [intra] => AOG [intra]
   rate = intra * function_4_v23f_1(AOGi, Vm, kv23f_1, kv23f_2, kv23f_3)
   GO:0043085
   Annotation conducted by the authors Annotation by GO is correct
31. v23r: AOG [intra] => AOGi [intra]
   rate = intra * kv23r_1 * AOG
   GO:0043086
   Annotation conducted by the authors Annotation by GO is correct
32. v3: 2 G6P [intra] <=> trehalose [intra]
   rate = intra * function_4_v3_1(G6P, kv3_1, kv3_2, kv3_3, kv3_4, trehalose)
   GO:0005992
   Annotation conducted by the authors Annotation by GO is correct
33. v4: G6P [intra] => F16DP [intra]
   modifier: F26DP [intra] (raises the rate)
   rate = intra * function_4_v4_1(F26DP, G6P, kv4_1, kv4_2, kv4_3, kv4_4, kv4_5)
   GO:0004347, GO:0003872
   Annotation conducted by the authors Annotation by GO is correct GO:0003872 production of F16DP GO:0004347 production of F26DP
34. v5: F16DP [intra] <=> 2 trioseP [intra]
   rate = intra * function_4_v5_1(F16DP, kv5_1, kv5_2, kv5_3, kv5_4, trioseP)
   GO:0004332
   Annotation conducted by the authors Annotation by GO is correct
35. v6: trioseP [intra] => glycerol_i [intra]
   modifier: Gpd1 [intra] (raises the rate)
   rate = intra * function_4_v6_1_1(Gpd1, kv6_1, kv6_2, kv6_3, trioseP)
   GO:0004367, GO:0043136
   Annotation conducted by the authors Annotation by GO is correct
36. v6b: trioseP [intra] => glycerol_i [intra]
   rate = intra * function_4_v6b_1_1(kv6b_4, kv6b_5, kv6b_x, trioseP)
   GO:0006114
   Annotation conducted by the authors Annotation by GO is correct
37. v7: trioseP [intra] => pyruvate [intra]
   rate = intra * Henri_Michaelis_Menten__irreversible__4(kv7_1, kv7_2, trioseP)
   GO:0042866
   Annotation conducted by the authors Annotation by GO is correct
38. v8: pyruvate [intra] => acetate_i [intra]
   rate = intra * Henri_Michaelis_Menten__irreversible__5(kv8_1, kv8_2, pyruvate)
   GO:0019413
   Annotation conducted by the authors Annotation by GO is correct
39. v9: pyruvate [intra] => ethanol_i [intra]
   rate = intra * Henri_Michaelis_Menten__irreversible__6(kv9_1, kv9_2, pyruvate)
   GO:0006115
   Annotation conducted by the authors Annotation by GO is correct
40. vVacetate_i: acetate_i [intra] => (nothing)
   modifier: cellvol [intra]
   rate = intra * function_4_vVacetate_i_1(acetate_i, cellvol, volchangespeed)
   GO:0008361
   Annotation conducted by the authors Annotation by GO is correct
41. vVcin: cin [intra] => (nothing)
   modifier: cellvol [intra]
   rate = intra * function_4_vVcin_1(cellvol, cin, volchangespeed)
   GO:0008361
   Annotation conducted by the authors Annotation by GO is correct
42. vVethanol_i: ethanol_i [intra] => (nothing)
   modifier: cellvol [intra]
   rate = intra * function_4_vVethanol_i_1(cellvol, ethanol_i, volchangespeed)
   GO:0008361
   Annotation conducted by the authors Annotation by GO is correct
43. vVF16DP: F16DP [intra] => (nothing)
   modifier: cellvol [intra]
   rate = intra * function_4_vVF16DP_1(F16DP, cellvol, volchangespeed)
   GO:0008361
   Annotation conducted by the authors Annotation by GO is correct
44. vVG6P: G6P [intra] => (nothing)
   modifier: cellvol [intra]
   rate = intra * function_4_vVG6P_1(G6P, cellvol, volchangespeed)
   GO:0008361
   Annotation conducted by the authors Annotation by GO is correct
45. vVgluci: glucose_i [intra] => (nothing)
   modifier: cellvol [intra]
   rate = intra * function_4_vVgluci_1(cellvol, glucose_i, volchangespeed)
   GO:0008361
   Annotation conducted by the authors Annotation by GO is correct
46. vVGpd1: Gpd1 [intra] => (nothing)
   modifier: cellvol [intra]
   rate = intra * function_4_vVGpd1_1(Gpd1, cellvol, volchangespeed)
   GO:0008361
   Annotation conducted by the authors Annotation by GO is correct
47. vVgpd1mRNA: gpd1mRNA [intra] => (nothing)
   modifier: cellvol [intra]
   rate = intra * function_4_vVgpd1mRNA_1(cellvol, gpd1mRNA, volchangespeed)
   GO:0008361
   Annotation conducted by the authors Annotation by GO is correct
48. vVHog1: Hog1 [intra] => (nothing)
   modifier: cellvol [intra]
   rate = intra * function_4_vVHog1_1(Hog1, cellvol, volchangespeed)
   GO:0008361
   Annotation conducted by the authors Annotation by GO is correct
49. vVos: (nothing) => cellvol [intra]
   modifiers: glycerol_e [extra], glycerol_i [intra], cin [intra]
   rate = intra * function_4_vVos_1(CellSurface, OsmoE, Turgor, cin, glycerol_e, glycerol_i, vV_1, vV_2, vV_R, vV_T)
   GO:0008361
   Annotation conducted by the authors Annotation by GO is correct
50. vVPfk2627a: Pfk2627a [intra] => (nothing)
   modifier: cellvol [intra]
   rate = intra * function_4_vVPfk2627a_1(Pfk2627a, cellvol, volchangespeed)
   GO:0008361
   Annotation conducted by the authors Annotation by GO is correct
51. vVPfk2627i: Pfk2627i [intra] => (nothing)
   modifier: cellvol [intra]
   rate = intra * function_4_vVPfk2627i_1(Pfk2627i, cellvol, volchangespeed)
   GO:0008361
   Annotation conducted by the authors Annotation by GO is correct
52. vVpyruvate: pyruvate [intra] => (nothing)
   modifier: cellvol [intra]
   rate = intra * function_4_vVpyruvate_1(cellvol, pyruvate, volchangespeed)
   GO:0008361
   Annotation conducted by the authors Annotation by GO is correct
53. vVStl1: Stl1 [intra] => (nothing)
   modifier: cellvol [intra]
   rate = intra * function_4_vVStl1_1(Stl1, cellvol, volchangespeed)
   GO:0008361
   Annotation conducted by the authors Annotation by GO is correct
54. vVstl1mRNA: stl1mRNA [intra] => (nothing)
   modifier: cellvol [intra]
   rate = intra * function_4_vVstl1mRNA_1(cellvol, stl1mRNA, volchangespeed)
   GO:0008361
   Annotation conducted by the authors Annotation by GO is correct
55. vVtrehalose: trehalose [intra] => (nothing)
   modifier: cellvol [intra]
   rate = intra * function_4_vVtrehalose_1(cellvol, trehalose, volchangespeed)
   GO:0008361
   Annotation conducted by the authors Annotation by GO is correct
56. vVtrioseP: trioseP [intra] => (nothing)
   modifier: cellvol [intra]
   rate = intra * function_4_vVtrioseP_1(cellvol, trioseP, volchangespeed)
   GO:0008361
   Annotation conducted by the authors Annotation by GO is correct
57. vVglyci: glycerol_i [intra] => (nothing)
   modifier: cellvol [intra]
   rate = intra * function_4_vVStl1_1_1(cellvol, glycerol_i, volchangespeed)
   GO:0008361
   Annotation conducted by the authors Annotation by GO is correct
58. vVHog1PP: Hog1PP [intra] => (nothing)
   modifier: cellvol [intra]
   rate = intra * function_4_vVtrioseP_1_1(Hog1PP, cellvol, volchangespeed)
   GO:0008361
   Annotation conducted by the authors Annotation by GO is correct

Rules and equations
- Vm = cellvol + 0.00024
- CellSurface = (36 * pi)^(1 / 3) * Vm^(2 / 3)
- v13aspeed = Fps1r * kv13a_1 * CellSurface * (glycerol_i - glycerol_e)
- v11speed = kv11_1 * CellSurface * (acetate_i - kv11_2 * acetate_e)
- v12speed = kv12_1 * CellSurface * (ethanol_i - kv12_2 * ethanol_e)
- Turgor = {(-2.9) * (1 - (0.00025 - (Vm - 0.00025)) / (0.00025 - 0.00025 * 0.9)) if Vm > 0.00025 * 0.9 + 0.00025; otherwise 0}
- v10speed = kv10_1 * CellSurface * (trehalose - kv10_2 * trehalose_e)
- input = {0 if time < t_stress; otherwise {(time - t_stress) / 5 if time < t_stress + 5; otherwise 1}}
- OsmoE = 0.355586 + parameter_97 * input
- volchangespeed = vV_1 * CellSurface * (Turgor - vV_2 * vV_R * vV_T * (glycerol_e + OsmoE - (glycerol_i + cin)))
- relVM = Vm / 0.00048
- OD = 2.94557e-09 * time^2 + 6.49182e-05 * time + 0.595608
- cellnum = (-6548240) * OD^2 + 30565100 * OD - 4727510
- v1speed = kv1_1 * glucose_e / (kv1_2 + glucose_e)
- v13bspeed = glycerol_e * kv13b_1 * Stl1 / (kv13b_2 + glycerol_e)
- kv16r_1VARIABLE = {0.444296 if time < 4800; otherwise 0.444296 * (time / 4800)^3}
- glycerol_measured = glycerol_i * cellvol / cellvol_init
- Hog1PP_measured = Hog1PP * cellvol / cellvol_init
- Gpd1_measured = Gpd1 * cellvol / cellvol_init
- gpd1mRNA_measured = gpd1mRNA * cellvol / cellvol_init
- glucose_measured = glucose_i * cellvol / cellvol_init
- pyruvate_measured = pyruvate * cellvol / cellvol_init
- ethanol_measured = ethanol_i * cellvol / cellvol_init
- acetate_measured = acetate_i * cellvol / cellvol_init
- trehalose_measured = trehalose * cellvol / cellvol_init
- F16DP_measured = F16DP * cellvol / cellvol_init
- trioseP_measured = trioseP * cellvol / cellvol_init
- stl1mRNA_measured = stl1mRNA * cellvol / cellvol_init

Functions
- function_4_v14_1(G6P, OsmoE, cellvol, kv14_1, kv14_2, kv14_3, kv14_4, kv14_5) = kv14_1 * cellvol^kv14_3 / (cellvol^kv14_3 + kv14_2) * (1 - OsmoE / (OsmoE + kv14_4)) * G6P / kv14_5 / (1 + G6P / kv14_5)
- function_4_v10Batch_1(cellnum, initcellnum, v10speed) = v10speed * cellnum / initcellnum - v10speed
- function_4_vVG6P_1(G6P, cellvol, volchangespeed) = G6P * volchangespeed / cellvol
- function_4_vVgluci_1(cellvol, glucose_i, volchangespeed) = glucose_i * volchangespeed / cellvol
- function_4_vVStl1_1(Stl1, cellvol, volchangespeed) = Stl1 * volchangespeed / cellvol
- function_4_v4_1(F26DP, G6P, kv4_1, kv4_2, kv4_3, kv4_4, kv4_5) = (kv4_2 * (1 - F26DP^kv4_5 / (F26DP + kv4_3)^kv4_5) + kv4_1 * F26DP^kv4_5 / (F26DP + kv4_3)^kv4_5) * (G6P / kv4_4)^2 / (1 + (G6P / kv4_4)^2)
- function_4_vVpyruvate_1(cellvol, pyruvate, volchangespeed) = pyruvate * volchangespeed / cellvol
- function_4_vVPfk2627a_1(Pfk2627a, cellvol, volchangespeed) = Pfk2627a * volchangespeed / cellvol
- function_4_vVstl1mRNA_1(cellvol, stl1mRNA, volchangespeed) = stl1mRNA * volchangespeed / cellvol
- function_4_v1Batch_1(cellnum, initcellnum, v1speed) = v1speed * cellnum / initcellnum - v1speed
- function_4_vVcin_1(cellvol, cin, volchangespeed) = cin * volchangespeed / cellvol
- function_4_vVos_1(CellSurface, OsmoE, Turgor, cin, glycerol_e, glycerol_i, vV_1, vV_2, vV_R, vV_T) = vV_1 * CellSurface * (Turgor - vV_2 * vV_R * vV_T * (glycerol_e + OsmoE - (glycerol_i + cin)))
- function_4_vVethanol_i_1(cellvol, ethanol_i, volchangespeed) = ethanol_i * volchangespeed / cellvol
- function_4_vVF16DP_1(F16DP, cellvol, volchangespeed) = F16DP * volchangespeed / cellvol
- function_4_vVtrioseP_1(cellvol, trioseP, volchangespeed) = trioseP * volchangespeed / cellvol
- function_4_vVPfk2627i_1(Pfk2627i, cellvol, volchangespeed) = Pfk2627i * volchangespeed / cellvol
- function_4_v13a_1(CellSurface, Fps1r, glycerol_e, glycerol_i, kDiff, kv13a_1) = kv13a_1 * CellSurface * Fps1r * (glycerol_i - kDiff * glycerol_e)
- function_4_v13b_1(Stl1, glycerol_e, kv13b_1, kv13b_2) = glycerol_e * kv13b_1 * Stl1 / (kv13b_2 + glycerol_e)
- function_4_v17f_1(AOG, Hog1PP, kv17f_1, kv17f_2, kv17f_3, kv17f_4, kv17f_6, kx1, kx2) = kv17f_1 * Hog1PP^kx1 / (Hog1PP^kx1 + kv17f_2) + kv17f_3 * AOG^kx2 / (AOG^kx2 + kv17f_4) + kv17f_6
- function_4_v18f_1(gpd1mRNA, kv18f_1) = kv18f_1 * gpd1mRNA
- function_4_v11_1(CellSurface, acetate_e, acetate_i, kv11_1, kv11_2) = kv11_1 * CellSurface * (acetate_i - kv11_2 * acetate_e)
- function_4_v20f_1(Hog1PP, kv20f_1, kv20f_2, kv20f_3, kv20f_x) = kv20f_1 * Hog1PP^kv20f_x / (Hog1PP^kv20f_x + kv20f_2) + kv20f_3
- function_4_v16f_1(Hog1, OsmoE, Vm, kv16f_1, kv16f_2, kv16f_3) = Hog1 * kv16f_1 * OsmoE * (kv16f_2 / Vm)^kv16f_3
- function_4_v21f_1(kv21f_1, stl1mRNA) = kv21f_1 * stl1mRNA
- function_4_v23f_1(AOGi, Vm, kv23f_1, kv23f_2, kv23f_3) = AOGi * kv23f_1 * (kv23f_2 / Vm)^kv23f_3
- function_4_v3_1(G6P, kv3_1, kv3_2, kv3_3, kv3_4, trehalose) = (kv3_1 * G6P / kv3_2 - kv3_3 * trehalose / kv3_4) / (1 + G6P / kv3_2 + trehalose / kv3_4)
- function_4_v13aBatch_1(cellnum, initcellnum, v13aspeed) = v13aspeed * cellnum / initcellnum - v13aspeed
- function_4_v13bBatch_1(cellnum, initcellnum, v13bspeed) = v13bspeed * cellnum / initcellnum - v13bspeed
- function_4_v12_1(CellSurface, ethanol_e, ethanol_i, kv12_1, kv12_2) = kv12_1 * CellSurface * (ethanol_i - kv12_2 * ethanol_e)
- function_4_v5_1(F16DP, kv5_1, kv5_2, kv5_3, kv5_4, trioseP) = kv5_1 * F16DP / kv5_2 / (1 + F16DP / kv5_2) - kv5_3 * trioseP / kv5_4 / (1 + trioseP / kv5_4)
- function_4_v22(Fps1r, Hog1PP, Turgor, kv22_1, kv22_2, kv22_3) = kv22_1 * (-Turgor) / (kv22_3 + -Turgor) * 1.5 * (1 - Hog1PP / (Hog1PP + kv22_2)) - kv22_1 * Fps1r
- function_4_vVtrehalose_1(cellvol, trehalose, volchangespeed) = trehalose * volchangespeed / cellvol
- function_4_vVGpd1_1(Gpd1, cellvol, volchangespeed) = Gpd1 * volchangespeed / cellvol
- function_4_vVgpd1mRNA_1(cellvol, gpd1mRNA, volchangespeed) = gpd1mRNA * volchangespeed / cellvol
- function_4_v10_1(CellSurface, kv10_1, kv10_2, trehalose, trehalose_e) = kv10_1 * CellSurface * (trehalose - kv10_2 * trehalose_e)
- function_4_v12Batch_1(cellnum, initcellnum, v12speed) = v12speed * cellnum / initcellnum - v12speed
- function_4_v11Batch_1(cellnum, initcellnum, v11speed) = v11speed * cellnum / initcellnum - v11speed
- function_4_vVHog1_1(Hog1, cellvol, volchangespeed) = Hog1 * volchangespeed / cellvol
- function_4_vVacetate_i_1(acetate_i, cellvol, volchangespeed) = acetate_i * volchangespeed / cellvol
- Henri_Michaelis_Menten__irreversible__1(glucose_e, kv1_1, kv1_2) = kv1_1 * glucose_e / (kv1_2 + glucose_e)
- function_4_v6_1_1(Gpd1, kv6_1, kv6_2, kv6_3, trioseP) = trioseP^kv6_3 * kv6_1 * Gpd1 / (kv6_2 + trioseP^kv6_3)
- function_4_v6b_1_1(kv6b_4, kv6b_5, kv6b_x, trioseP) = kv6b_x * kv6b_4 * trioseP^2 / kv6b_5 / (1 + trioseP^2 / kv6b_5)
- function_4_vVStl1_1_1(cellvol, glycerol_i, volchangespeed) = glycerol_i * volchangespeed / cellvol
- function_4_vVtrioseP_1_1(Hog1PP, cellvol, volchangespeed) = Hog1PP * volchangespeed / cellvol
- function_4_v19f_1(Hog1PP, Pfk2627i, kv19f_1) = kv19f_1 * Hog1PP * Pfk2627i
- function_4_v15f_1(G6P, Pfk2627a, kv15f_1, kv15f_2) = G6P * kv15f_1 * Pfk2627a / (kv15f_2 + G6P)
- Henri_Michaelis_Menten__irreversible__2(F26DP, kv15r_1, kv15r_2) = kv15r_1 * F26DP / (kv15r_2 + F26DP)
- Henri_Michaelis_Menten__irreversible__3(glucose_i, kv2_1, kv2_2) = kv2_1 * glucose_i / (kv2_2 + glucose_i)
- Henri_Michaelis_Menten__irreversible__4(kv7_1, kv7_2, trioseP) = kv7_1 * trioseP / (kv7_2 + trioseP)
- Henri_Michaelis_Menten__irreversible__5(kv8_1, kv8_2, pyruvate) = kv8_1 * pyruvate / (kv8_2 + pyruvate)
- Henri_Michaelis_Menten__irreversible__6(kv9_1, kv9_2, pyruvate) = kv9_1 * pyruvate / (kv9_2 + pyruvate)

Parameters
cellvol_init = 0.00024; kv19f_1 = 0.299127; kv19r_1 = 0.0605655; kv17f_1 = 0.000411446; kv17f_3 = 0.421394; kv17f_6 = 7.85767e-09; parameter_97 = 0.8; vV_1 = 3.56294e-05; vV_2 = 0.00116532; vV_R = 8.314; vV_T = 298.5; t_stress = 3600
kv1_1 = 5.05249e-06; kv1_2 = 0.899814; initcellnum = 6.95472e+06; kv2_1 = 0.00303855; kv2_2 = 0.40864; kv3_1 = 6.17387e-06; kv3_2 = 0.81114; kv3_3 = 0.000737808; kv3_4 = 0.166996; kv4_1 = 0.0628885; kv4_2 = 0.00230714; kv4_3 = 0.00171631
kv4_4 = 2.67143; kv4_5 = 0.583865; kv5_1 = 0.00383315; kv5_2 = 1.74463; kv5_3 = 0.00656128; kv5_4 = 1.13994; kv6_1 = 0.0118992; kv6_2 = 0.230864; kv6_3 = 1.76504; kv6b_1 = 0.859104; kv6b_2 = 0.0307535; kv6b_3 = 1.20045
kv6b_4 = 4.61918e-05; kv6b_5 = 0.292627; kv7_1 = 0.00983997; kv7_2 = 0.317879; kv8_1 = 0.0135676; kv8_2 = 1.50827; kv9_1 = 0.214937; kv9_2 = 0.923665; kv16f_1 = 0.156118; kv16f_2 = 0.000452424; kv16f_3 = 14.9448; kv16r_1 = 0.588072
kv15f_1 = 4.99507e-05; kv15f_2 = 6.95877; kv15r_1 = 1.84829e-07; kv15r_2 = 3.3187e-05; kv17f_2 = 0.547886; kv17f_4 = 6.86959e-10; kv17f_5 = 18.9989; kv17r_1 = 0.00151498; kv18f_1 = 0.00646553; kv18r_1 = 0.000132549; kv20f_1 = 9.81887e-05; kv20f_2 = 0.0167845
kv20f_3 = 4.05843e-06; kv20f_x = 1.55858; kv20r_1 = 0.000705933; kv21f_1 = 0.00121673; kv21r_1 = 0.000214247; kv23f_1 = 8.80535e-06; kv23f_2 = 0.00051235; kv23f_3 = 6.95727; kv23r_1 = 0.000209875; kv22_1 = 8.0075; kv22_2 = 0.0215179; kv22_3 = 0.0554729
kv14_1 = 0.808051; kv14_2 = 6.05922e-06; kv14_3 = 2.05157; kv14_4 = 0.420621; kv14_5 = 1.23049; kv10_1 = 1.83291e-07; kv10_2 = 4.26512; kv11_1 = 3.2863e-06; kv11_2 = 1.17279; kv12_1 = 1.00927e-05; kv12_2 = 0.148586; kv13a_1 = 6.28899e-06
kv13b_1 = 1.27001e-07; kv13b_2 = 3.69196e-07; kx1 = 1.97771; kx2 = 5.37171; kv22_4_Hog1A = 1.25187; v = 1; kv22_Hog1D_t = 5536; kv22_Hog1D_fT = 0.0256901; kv22_Hog1D_d = 0.000294357; v15f_v = 1; v15r_v = 1; v19r_v = 1
quantity = 0; kv6b_x = 28.5